Thermodynamics of the reactions of NAD+ nucleosidase (EC 3.2.2.5), NIST TECRDB

NAD(aq) + H2O(l) = nicotinamide(aq) + ADPribose(aq)
  Berger R.L.; Mudd C.P.; Clem T.; Kolobow T.; Beile E.; Simons P.C.; Michel S.; McClintock W.; J. Biochem. Biophys. Meth.; 18 113 (1989). Method: calorimetry. Buffer: Bis-tris (0.2 mol dm-3).
  - T 298.15 K, pH 7.4, rating B